Category: African Burkitt's lymphoma
Organism: Homo sapiens
Source: DisGeNet, disease

Members (15):
- A4GALT, ARID1A, BBC3, CCT6B, FTCD, GNA13, ID3, MYC, PBX1, PC, PIK3R1, RET, SALL3, SMARCA4, TCF3